AT5G17980, C2 calcium/lipid-binding and phosphoribosyltransferase C-terminal domain-containing protein (Arabidopsis thaliana)
============================================================

Lipid-related gene in the LIPID MAPS Proteome Database (LMP009964). Gene ID 831665. UniProt Q9FJG3.

Synonyms: MCM23.5; MCM23_5
Similarity: Contains 4 C2 domains.
GO function: transferase activity, transferring glycosyl groups (IEA)
GO component: endoplasmic reticulum (IDA); plasma membrane (IDA); plasmodesma (IDA)